yeast mannan degradation

Organisms with evidence: not recorded in this copy
Source: MetaCyc

Steps:
1. reaction without a stored equation (RXN-23725)
2. reaction without a stored equation (TRANS-RXN-1546)
3. reaction without a stored equation (RXN-23726)
4. reaction without a stored equation (RXN-23727)
5. reaction without a stored equation (RXN-23724)

Identifier: PWY-8435
Pathway class: Glycan Pathways
Expected taxonomic range: Bacteria
